Pathway figure: Pathway where human papillomavirus (HPV)16 E5, E6 and E7 oncoproteins regulate cyclooxygenase-2 (COX-2) expression associated with the cervical carcinogenesis
Paper: Cyclooxygenase-1 and -2: Molecular Targets for Cervical Neoplasia. Hee Seung Kim, et al. J Cancer Prev. 2013 Jun;18(2):123-134. PMC4189449, F1
Possible Homo sapiens genes, matched automatically to the figure's text: EGFR, HDAC3, JUN

Caption: Schematic of pathway where human papillomavirus (HPV)16 E5, E6 and E7 oncoproteins regulate cyclooxygenase-2 (COX-2) expression associated with the cervical carcinogenesis. (A) HPV16 E6 and E7 oncoproteins stimulate production of amphiregulin and thereby activate EGFR → Ras → MAPK signaling. This results, in turn, in the phosphorylation of c-Jun, leading to transduction β-like protein 1-related protein (TBLR1)-dependent degradation of the nuclear receptor corepressor (NCoR)/histone deacetylase 3 (HDAC3) complex and recruitment of the coactivator cyclic AMP-responsive element binding protein-binding protein (CBP)/p300 and phosphorylated c-Jun/c-Fos heterodimer to the COX-2 promoter. This corepressor/coactivator exchange triggered by HPV onco-proteins leads to enhanced COX-2 transcription; (B) HPV 16 E5 oncoprotein also causes the increase of phosphorylated EGFR, and thereby increases the transcription of COX-2 gene and secretion of VEGF, which enhances cervical carcinogenesis.
